One subsystem of iCN718, a genome-scale metabolic model of Acinetobacter baumannii AYE: 10 reactions and 7 genes.

reaction | equation | compartment | EC | gene rule | PMID
1-deoxy-D-xylulose 5-phosphate synthase | Glyceraldehyde 3-phosphate + H+ + Pyruvate → CO2 + 1-deoxy-D-xylulose 5-phosphate | cytosol | 2.2.1.7 | ABAYE_RS02420 | -
1-deoxy-D-xylulose reductoisomerase | 1-deoxy-D-xylulose 5-phosphate + H+ + NADPH → 2-C-methyl-D-erythritol 4-phosphate + NADP+ | cytosol | 1.1.1.267 | ABAYE_RS08245 | -
2-C-methyl-D-erythritol 4-phosphate cytidylyltransferase | 2-C-methyl-D-erythritol 4-phosphate + CTP C9H12N3O14P3 + H+ → 4-(cytidine 5'-diphospho)-2-C-methyl-D-erythritol + Diphosphate | cytosol | 2.7.7.60 | ABAYE_RS08685 | -
2-C-methyl-D-erythritol 2,4-cyclodiphosphate synthase | 2-phospho-4-(cytidine 5'-diphospho)-2-C-methyl-D-erythritol → 2-C-methyl-D-erythritol 2,4-cyclodiphosphate + CMP C9H12N3O8P | cytosol | 4.6.1.12 | ABAYE_RS08190 | -
2C-methyl-D-erythritol 2,4 cyclodiphosphate dehydratase | 2-C-methyl-D-erythritol 2,4-cyclodiphosphate + NADH → 1-hydroxy-2-methyl-2-(E)-butenyl 4-diphosphate + H2O + NAD+ | cytosol | - | ABAYE_RS16240 | -
1-hydroxy-2-methyl-2-(E)-butenyl 4-diphosphate reductase (ipdp) | 1-hydroxy-2-methyl-2-(E)-butenyl 4-diphosphate + H+ + NADH → H2O + Isopentenyl diphosphate + NAD+ | cytosol | 1.17.1.2 | ABAYE_RS02095 | -
Geranylgeranyltranstransferase | Geranylgeranyl diphosphate C20H33O7P2 + Isopentenyl diphosphate → All trans Pentaprenyl diphosphate C25H41O7P2 + Diphosphate | cytosol | 2.5.1.81 | - | -
Trans-hexaprenyltranstransferase | All trans Hexaprenyl diphosphate C30H49O7P2 + Isopentenyl diphosphate → All-trans-Heptaprenyl diphosphate + Diphosphate | cytosol | 2.5.1.- | - | -
Dimethylallyltranstransferase | Dimethylallyl diphosphate + Isopentenyl diphosphate → Geranyl diphosphate + Diphosphate | cytosol | 2.5.1.1 | ABAYE_RS04165 | -
Geranyltranstransferase | Geranyl diphosphate + Isopentenyl diphosphate → Farnesyl diphosphate + Diphosphate | cytosol | 2.5.1.10 | ABAYE_RS04165 | -

Subsystem: Biosynthesis of steroids